Organism: Yersinia pestis

Sub-pathway: D-fructose 6-phosphate from N-acetylneuraminate
Step 2 of 5: N-acetylmannosamine kinase, gene nanK (YPO3020), UniProt Q8ZCG9, EC 2.7.1.60
  an N-acyl-D-mannosamine + ATP = an N-acyl-D-mannosamine 6-phosphate + ADP + H(+) [RHEA:23832]
  Evidence for the pathway: by sequence model
Step 3 of 5: N-acetylmannosamine-6-phosphate 2-epimerase, gene nanE (YPO3023), UniProt Q8ZCG8, EC 5.1.3.9
  an N-acyl-D-mannosamine 6-phosphate => an N-acyl-D-glucosamine 6-phosphate [RHEA:23932]
  aldehydo-N-acetyl-D-mannosamine 6-phosphate => N-acetyl-D-glucosamine 6-phosphate [RHEA:25257]
  Function: Epimerase involved in the degradation of sialic acid. Converts N-acetylmannosamine-6-phosphate (ManNAc-6-P) to N-acetylglucosamine-6-phosphate (GlcNAc-6-P).
  Evidence for the pathway: by sequence model
Step 5 of 5: Glucosamine-6-phosphate deaminase, gene nagB (YPO2627), UniProt Q8ZDE1, EC 3.5.99.6
  alpha-D-glucosamine 6-phosphate + H2O = beta-D-fructose 6-phosphate + NH4(+) [RHEA:12172]
  Regulation: Allosterically activated by N-acetylglucosamine 6-phosphate (GlcNAc6P).
  Evidence for the pathway: by sequence model

Pathway: N-acetylneuraminate degradation (amino-sugar metabolism) in Yersinia pestis.
